A lipid-related gene of Homo sapiens (LIPID MAPS Proteome Database).

Similarity: Contains TLC (TRAM/LAG1/CLN8) domain.
Subcellular Location: Nucleus .
Reactome pathways: Sphingolipid de novo biosynthesis
GO function: DNA binding (IEA)
GO component: integral component of membrane (IEA); nucleus (IEA)
Domains: Homeobox domain; Homeodomain-like; Longevity assurance, LAG1/LAC1; TRAM/LAG1/CLN8 homology domain

Together, these records describe CERS4, ceramide synthase 4 (Homo sapiens).